MNXR135294: 3-Methylbutanoyl-CoA:(acceptor) oxidoreductase

Reaction: AH2 (MNXM1102421) + 3-methylbut-2-enoyl-CoA (MNXM1363971) = 3-methylbutanoyl-CoA (MNXM1363975) + A (MNXM35)
Not balanced or not checked.
Compounds:
- AH2 (MNXM1102421; seedM:cpd11610)
- 3-methylbut-2-enoyl-CoA (MNXM1363971; chebi:57344), C26H38N7O17P3S, charge -4, SMILES CC(C)=CC(=O)SCCNC(=O)CCNC(=O)[C@H](O)C(C)(C)COP(=O)([O-])OP(=O)([O-])OC[C@H]1O[C@@H](N2C=NC3=C2N=CN=C3N)[C@H](O)[C@@H]1OP(=O)([O-])[O-]
- 3-methylbutanoyl-CoA (MNXM1363975; chebi:57345), C26H40N7O17P3S, charge -4, SMILES CC(C)CC(=O)SCCNC(=O)CCNC(=O)[C@H](O)C(C)(C)COP(=O)([O-])OP(=O)([O-])OC[C@H]1O[C@@H](N2C=NC3=C2N=CN=C3N)[C@H](O)[C@@H]1OP(=O)([O-])[O-]
- A (MNXM35; chebi:13193), H4*, charge 0, SMILES [H][*]([H])([H])[H]
EC numbers: 1.3.8.4 (isovaleryl-CoA dehydrogenase)

The same reaction in each source database:
- ModelSEED rxn06585 (3-Methylbutanoyl-CoA:(acceptor) oxidoreductase; R04096; R_3_Methylbutanoyl_CoA_acceptor__oxidoreductase): Isovaleryl-CoA + A = Dimethylacryloyl-CoA + AH2
- ModelSEED rxn31446 (R_3_Methylbutanoyl_CoA__acceptor__oxidoreductase; 3-Methylbutanoyl-CoA:(acceptor) oxidoreductase; R_3_Methylbutanoyl_CoA_acceptor__oxidoreductase; R_R04096_c): Isovaleryl-CoA + A = Dimethylacryloyl-CoA + AH2
